CRLF3: pathway-derived functional interactions
Reactome functional interaction network. Organism: Homo sapiens.

CRLF3 is acted on by [expression control] CTCFL.